Drug group: Quinagolide
KEGG drug group DG00454

Class:
Neuropsychiatric agent
DG01472  Dopamine agonist
DG01468  Dopamine D2-receptor agonist
DG01964  Ergot alkaloid

Members:
D07217  Quinagolide (INN/BAN)
D08457  Quinagolide hydrochloride (BAN)

Comment:
ATC code: G02CB04
